Reaction: benzosemiquinone + shikimate = hydroquinone + 3-dehydroshikimate
Not balanced or not checked.
Compounds:
- benzosemiquinone (MNXM1107635; chebi:17977), C6H5O2, charge 0, SMILES [O]C1=CC=C(O)C=C1
- shikimate (MNXM602; chebi:36208), C7H9O5, charge -1, SMILES O=C([O-])C1=C[C@@H](O)[C@@H](O)[C@H](O)C1
- hydroquinone (MNXM376; chebi:17594), C6H6O2, charge 0, SMILES OC1=CC=C(O)C=C1
- 3-dehydroshikimate (MNXM611; chebi:16630), C7H7O5, charge -1, SMILES O=C([O-])C1=CC(=O)[C@@H](O)[C@H](O)C1

The same reaction in each source database:
- ModelSEED: Shikimate + p-Benzosemiquinone = H+ + Quinol + 3-Dehydroshikimate

Names: SHIKIMATE-PQQ-RXN.c.metaexp.BENZOSEMIQUINONE_HYDROQUINONE; SHIKIMATE-PQQ-RXN.e.metaexp.BENZOSEMIQUINONE_HYDROQUINONE; quinate/shikimate dehydrogenase (quinone)
EC numbers: 1.1.5.8 (quinate/shikimate dehydrogenase (quinone))
Source identifiers: ModelSEED rxn37548, ModelSEED rxn37555
MetaNetX MNXR182391
